A biochemical reaction

[Equation]
N-Benzyloxycarbonylglycine + H2O <=> Benzyl alcohol + CO2 + Glycine

[Compounds]
H2O (C00001, H2O)
CO2 (C00011, CO2)
Glycine (C00037, C2H5NO2)
Benzyl alcohol (C00556, C7H8O)
N-Benzyloxycarbonylglycine (C03710, C10H11NO4)

[Substrate-product pairs]
Benzyl alcohol / N-Benzyloxycarbonylglycine (RC00041)
Glycine / N-Benzyloxycarbonylglycine (RC00744)

This reaction is N-benzyloxycarbonylglycine urethanehydrolase.
KEGG reaction R02551

[Enzymes]
N-benzyloxycarbonylglycine hydrolase (EC 3.5.1.58)

[Cross-references]
RHEA: 20903
